(Gal)2 (GlcNAc)4 (Man)3 (Neu5Ac)2 (Asn)1
KEGG glycan G11963

[Properties]
- Mass: 2206 (Asn)
- Composition: (Gal)2 (GlcNAc)4 (Man)3 (Neu5Ac)2 (Asn)1
